EC 3.2.1.8, endo-1,4-beta-xylanase (SABIO-RK enzyme)
Other names: 4-beta-D-xylan xylanohydrolase; endo-(1->4)-beta-xylan 4-xylanohydrolase; endo-1,4-xylanase; xylanase; beta-1,4-xylanase; endo-1,4-xylanase; endo-beta-1,4-xylanase; endo-1,4-beta-D-xylanase; 1,4-beta-xylan xylanohydrolase; beta-xylanase; beta-1,4-xylan xylanohydrolase; endo-1,4-beta-xylanase; beta-D-xylanase
Class: Hydrolases > Glycosidases > Hydrolysing O-glycosyl compounds

Reactions measured:
- D-Xylose + 1,4-beta-D-Xylan <-> H2O + 1,4-beta-D-Xylan
- H2O + 4-Methylumbelliferyl-beta-D-xylopyranoside <-> beta-D-Xylose + 4-Methylumbelliferone
- H2O + 4-Nitrophenyl-beta-D-xylobioside <-> beta-D-Xylose + p-Nitrophenol
- H2O + 4-Nitrophenyl-beta-cellobioside <-> beta-Cellobiose + p-Nitrophenol
- H2O + 4-Methylumbelliferyl-beta-D-xylobioside <-> beta-D-Xylose + 4-Methylumbelliferone
- H2O + Methylumbelliferyl-beta-cellobioside <-> beta-Cellobiose + Methylumbelliferol
- H2O + 4-Methylumbelliferyl-D-glucopyranoside-beta-1,4-D-xylopyranoside <-> 4-Methylumbelliferone + D-glucopyranoside-beta-1,4-D-xylopyranose
- H2O + m+n Carboxymethylcellulose <-> n Carboxymethylcellulose + m Carboxymethylcellulose
- H2O + Remazol brilliant blue R 4-O-methyl-D-glucuronoxylan <-> 4-O-Methyl-D-glucuronoxylan + Remazol brilliant blue R